Histone-lysine N-methyltransferase SETD1A (gene SETD1A, UniProt O15047, HMDBP01734, locus 16p11.2); also called Lysine N-methyltransferase 2F, SET domain-containing protein 1A, Set1/Ash2 histone methyltransferase complex subunit SET1, hSET1A

Organism: Homo sapiens
EC: 2.1.1.364
Location: Nucleus speckle; Chromosome
General function: Involved in nucleotide binding
Specific function: Histone methyltransferase that specifically methylates 'Lys-4' of histone H3, when part of the SET1 histone methyltransferase (HMT) complex, but not if the neighboring 'Lys-9' residue is already methylated. H3 'Lys-4' methylation represents a specific tag for epigenetic transcriptional activation. The non-overalpping localization with SETD1B suggests that SETD1A and SETD1B make non-redundant contributions to the epigenetic control of chromatin structure and gene expression.
Domains: SET (PF00856), RRM_1 (PF00076), N-SET (PF11764)

Reactions
S-Adenosylmethionine + L-lysine-[histone] = S-Adenosylhomocysteine + N(6)-methyl-L-lysine-[histone] (experimental data)
Protein lysine + S-Adenosylmethionine = Protein N6-methyl-L-lysine + S-Adenosylhomocysteine (experimental data; R03875)
S-Adenosylmethionine + Protein N6-methyl-L-lysine = S-Adenosylhomocysteine + Protein N6,N6-dimethyl-L-lysine (experimental data; R04866)
S-Adenosylmethionine + Protein N6,N6-dimethyl-L-lysine = S-Adenosylhomocysteine + Protein N6,N6,N6-trimethyl-L-lysine (experimental data; R04867)

Associated metabolites
S-Adenosylmethionine; S-Adenosylhomocysteine

Pathways
Lysine degradation (map00310)

Gene Ontology
Biological process: transcription, DNA-dependent; regulation of transcription, DNA-dependent
Cellular component: Set1C/COMPASS complex; chromosome; nuclear speck
Function: binding; nucleotide binding; nucleic acid binding
Molecular function: RNA binding; histone methyltransferase activity (H3-K4 specific); nucleotide binding

References
PMID 15489334, PMID 19690332, PMID 17081983, PMID 19413330, PMID 15616553, PMID 9205841, PMID 12670868, PMID 16253997, PMID 17355966